Fcer2a: innate immunity interactions
Curated in InnateDB. Organism: Mus musculus.

Complex of 3 interactors (physical association; Fcer2a dna). chromatin immunoprecipitation assay, B cell, spleen, PMID 17513763; chromatin immunoprecipitation assay, macrophage, bone marrow, PMID 28112734
Complex of 3 interactors (physical association; Fcer2a dna). chromatin immunoprecipitation assay, spleen, PMID 17513763; chromatin immunoprecipitation assay, b cell, spleen, PMID 17140663